Reaction: ADP-L-glycero-beta-D-manno-heptose + G06499 = G13207 + ADP
Not balanced or not checked.
Compounds:
- ADP-L-glycero-beta-D-manno-heptose (MNXM1108522; chebi:61506), C17H25N5O16P2, charge -2, SMILES NC1=C2N=CN([C@@H]3O[C@H](COP(=O)([O-])OP(=O)([O-])O[C@@H]4O[C@H]([C@@H](O)CO)[C@@H](O)[C@H](O)[C@@H]4O)[C@@H](O)[C@H]3O)C2=NC=N1
- G06499 (MNXM516906; keggG:G06499)
- G13207 (MNXM1566058; keggG:G13207)
- ADP (MNXM40333; chebi:456216), C10H12N5O10P2, charge -3, SMILES NC1=NC=NC2=C1N=CN2[C@@H]1O[C@H](COP(=O)([O-])OP(=O)([O-])[O-])[C@@H](O)[C@H]1O

The same reaction in each source database:
- KEGG: ADP-L-glycero-beta-D-manno-heptose + G06499 <=> ADP + G13207

Names: ADP-L-glycero-beta-D-manno-heptose:an alpha-L-glycero-D-manno-heptosyl-(1->5)-[alpha-Kdo-(2->4)]-alpha -Kdo-(2->6)-[lipid A] 3-alpha-heptosyltransferase; lipopolysaccharide heptosyltransferase II
EC numbers: 2.4.99.24 (lipopolysaccharide heptosyltransferase II)
Source identifiers: KEGG R13004
MetaNetX MNXR199113
